Xenobiotic degradation in Polaromonas naphthalenivorans (strain CJ2)

Class: Xenobiotic degradation

Member: 3-hydroxybenzoate 6-hydroxylase, gene nagX (Pnap_3144), UniProt Q3S4B7, EC 1.14.13.24
  3-hydroxybenzoate + NADH + O2 + H(+) => 2,5-dihydroxybenzoate + NAD(+) + H2O [RHEA:22692] PMID:17586666
  Cofactors: FAD
  Function: Catalyzes the NAD- or NADP-dependent conversion of 3-hydroxybenzoate to gentisate (2,5-dihydroxybenzoate) (PubMed:17586666). Affinity for NAD is twice as high as for NADP (PubMed:17586666). Is not active with 4-hydroxybenzoate, benzoate, and salicylate as substrates (PubMed:17586666). Required for the degradation of 3-hydroxybenzoate (PubMed:17586666).
  Evidence for the pathway: curator inference (PMID:17586666)
